# T-box(Ser) regulon

Organism: Lactococcus lactis subsp. cremoris SK11
Source: RegPrecise 3
Regulator type: RNA regulatory element
Size: 1 genes in 1 operons
Method: comparative genomics reconstruction; positions are relative to the first gene's start codon

Regulated operons:
Operon serS
  Element: TAAAATAATTTTAGA... at -337 (score 83.9)
  serS (LACR_1870): Seryl-tRNA synthetase (EC 6.1.1.11)

Biological process: Amino acid metabolism
Effector: Ser-tRNA
Regulator family: RF00230
Regulog: T-box(Ser) - Streptococcaceae
